Organism: Homo sapiens
EC: 2.4.1.186
General function: Involved in transferase activity, transferring glycosyl groups
Specific function: Self-glucosylates, via an inter-subunit mechanism, to form an oligosaccharide primer that serves as substrate for glycogen synthase.
Domains: Glyco_transf_8 (PF01501)

Reactions
Uridine diphosphate glucose + glycogenin = Uridine 5'-diphosphate + alpha-D-glucosylglycogenin (experimental data)

Pathways
glycogen biosynthesis

Associated metabolites
Manganese; Uridine diphosphate glucose; Uridine 5'-diphosphate (PMID 10592235)

Gene Ontology
Biological process: small molecule metabolic process; glycogen biosynthetic process; glucose metabolic process; glycogen catabolic process
Cellular component: cytosol
Function: transferase activity; catalytic activity; transferase activity, transferring glycosyl groups
Molecular function: glycogenin glucosyltransferase activity; glucose binding; metal ion binding

References
PMID 15489334, PMID 8602861, PMID 8661012, PMID 10395894, PMID 10721716

Protein: Glycogenin-1 (gene GYG1, UniProt P46976, HMDBP01093, locus 3q24-q25.1); also called GN-1, GN1